TOP2B (topoisomerase (DNA) II beta 180kDa)
Signalling relations curated in SPIKE. Organism: Homo sapiens.

Member of: TOP2B-dsDNA (complex)
Upstream: ATM regulates (effect not stated) TOP2B by phosphorylation [Matsuoka 2007, PMID 17525332]
Upstream: TDP2 inhibits (-) TOP2B by physical interaction [Zeng 2011, PMID 21030584]
Interacts with: CSNK2B (IP) [PMID 16713569]; TP53 (IP) [PMID 16713569, 19377505]